MNXR159212: reaction in the MetaNetX namespace

Reaction: 2 hexadecanoate (MNXM108) + 9 1,2-Diacyl-sn-glycerol (MNXM1091588) + 2 hexacosanoate (MNXM1833) + 4 octadecanoate (MNXM236) + eicosanoate (MNXM2976) = 9 Triacylglycerol (MNXM1094237) + 10 H2O (WATER)
Not balanced or not checked.
Compounds:
- hexadecanoate (MNXM108; chebi:7896), C16H31O2, charge -1, SMILES CCCCCCCCCCCCCCCC(=O)[O-]
- 1,2-Diacyl-sn-glycerol (MNXM1091588; biggM:12dgr_TB)
- hexacosanoate (MNXM1833; chebi:31013), C26H51O2, charge -1, SMILES CCCCCCCCCCCCCCCCCCCCCCCCCC(=O)[O-]
- octadecanoate (MNXM236; chebi:25629), C18H35O2, charge -1, SMILES CCCCCCCCCCCCCCCCCC(=O)[O-]
- eicosanoate (MNXM2976; chebi:32360), C20H39O2, charge -1, SMILES CCCCCCCCCCCCCCCCCCCC(=O)[O-]
- Triacylglycerol (MNXM1094237; biggM:tag_TB)
- H2O (WATER; mnx:WATER), H2O, charge 0, SMILES [H]O[H]

The same reaction in each source database:
- BiGG LIPY: 2 Hexadecanoate (n-C16:0) + 4 Octadecanoate (n-C18:0) + 2 Hexacosanoate  n C260  C26H51O2 + Arachidic acid + 9 1,2-Diacyl-sn-glycerol = 10 H2O H2O + 9 Triacylglycerol
